Drug group: Trimebutine
KEGG drug group DG00031

## Class
Analgesic
DG01587  Opioid receptor agonist/antagonist

## Members
D08639  Trimebutine (INN)
D01500  Trimebutine maleate (JP19)  <JP>

## Comment
ATC code: A03AA05
